Organism: Homo sapiens
Source: PhosphoSitePlus regulatory sites

Modified sites with a known effect (2):
- K59 ubiquitylation: AKEALEGkEGSMENE | domain Pkinase | function: protein degradation | PMID 23707388
- T177 phosphorylation: DPGSVLStACGTPGY | domain Pkinase | function: enzymatic activity, induced | PMID 24841198

Protein: CAMK1 (calcium/calmodulin dependent protein kinase I)
Protein type: EC 2.7.11.17; KINASE; Kinase, protein; Protein kinase, CAMK; Protein kinase, Ser/Thr (non-receptor)
UniProt: Q14012
